Blood vessel morphogenesis enabled by dhx15 Drer
Organism: Danio rerio
Type: Gene Ontology causal activity model

Activities:
1. activity of dhx15 [mutant phenotype: PMID 34654883]
   is causally upstream of or within blood vessel morphogenesis [mutant phenotype: PMID 34654883]

2. activity of dhx15 [mutant phenotype: PMID 34654883]
   is causally upstream of or within lymph vessel morphogenesis [mutant phenotype: PMID 34654883]

Gene products: dhx15